# MV V to p73-mediated transcription
KEGG network element N00695, Homo sapiens
Type: Pathogen

[Definition]
V -| TP73 => BBC3

[Steps]
1) V inhibits TP73.
2) TP73 induces expression of BBC3.

[Perturbants]
  K22281 (V)  V; measles non-structural protein V

[Genes]
  TP73; tumor protein p73 (GeneID 7161)
  BBC3; BCL2 binding component 3 (GeneID 27113)

[Network maps]
  Measles virus (MV) (nt06169)

[Pathways]
  Measles (hsa05162)

[Diseases]
  Measles (H00394)

[References]
  Cruz CD et al. Measles virus V protein inhibits p53 family member p73. J Virol 80:5644-50 (2006) PMID:16699046
  Gerlier D and Valentin H. Measles virus interaction with host cells and impact on innate immunity. Curr Top Microbiol Immunol 329:163-91 (2009) PMID:19198566
